# Removal of the N-terminal formyl group: reactions of human microbiome metabolites

Source: MiMeDB, the Microbial Metabolites Database

## Reactions (main precursor => main product)
Formic acid => N10-Formyl-THF; enzyme: Formyltetrahydrofolate deformylase; found in 1 microbe, among them Escherichia coli; source PathBank
N-Formyl-L-methionine => formate; enzyme: Peptide deformylase 1; found in 464 microbes, among them Burkholderia multivorans, Listeria welshimeri, Syntrophobacter fumaroxidans, Acidothermus cellulolyticus, Gramella forsetii, Mycobacterium ulcerans, Mycobacterium smegmatis, Bifidobacterium adolescentis, Escherichia coli, Chlorobium phaeobacteroides, Yersinia enterocolitica, Mycobacterium bovis, Neisseria meningitidis, Mycobacterium vanbaalenii, Mycobacterium sp. KMS, bacilliformis, Prochlorococcus marinus, Streptococcus pyogenes, Clostridium thermocellum, Mycobacterium sp. JLS, Chlorobium phaeovibrioides, Aeromonas salmonicida, Mycobacterium gilvum, Yersinia pestis, Stutzerimonas stutzeri, Streptococcus suis, Enterobacter sp. 638, mendocina, Bradyrhizobium sp. ORS278, Orientia tsutsugamushi, Pelotomaculum thermopropionicum, Bradyrhizobium sp. BTAi1, Dichelobacter nodosus, Flavobacterium johnsoniae, Dehalococcoides sp. BAV1, Synechococcus sp. RCC307, Thermotoga petrophila, Mycobacterium tuberculosis, Haemophilus influenzae, Roseiflexus sp. RS-1, Sphingomonas wittichii, Limosilactobacillus reuteri, Psychrobacter sp. PRwf-1, Flavobacterium psychrophilum, Bacteroides vulgatus, Parabacteroides distasonis, Klebsiella pneumoniae, Alkaliphilus metalliredigens, pseudotuberculosis, Cronobacter sakazakii, Vibrio campbellii, Roseiflexus castenholzii, Citrobacter koseri, Streptococcus gordonii, Rickettsia canadensis, Thermotoga lettingae, Serratia proteamaculans, Rickettsia akari, Frankia sp. EAN1pec, Lactobacillus helveticus, Candidatus Sulcia muelleri, Desulfococcus oleovorans, Bartonella tribocorum, Lachnoclostridium phytofermentans, Salmonella enterica, Chloroflexus aurantiacus, Chlamydia trachomatis, Thermoanaerobacter sp. X514, Thermoanaerobacter pseudethanolicus, Finegoldia magna, Leptospira biflexa, Caulobacter sp. K31, Heliobacterium modesticaldum, Xylella fastidiosa, Haemophilus somnus, Acinetobacter baumannii, Ureaplasma parvum, Candidatus Endomicrobium trichonymphae, Candidatus Desulforudis audaxviator, Streptococcus pneumoniae, Thermotoga sp. RQ2, Mycobacterium abscessus, Synechococcus sp. PCC 7002, Polynucleobacter necessarius, Opitutus terrae, Natranaerobius thermophilus, Stenotrophomonas maltophilia, Limosilactobacillus fermentum, Mycobacterium marinum, Elusimicrobium minutum, Porphyromonas gingivalis, Treponema pallidum, Shigella boydii, Helicobacter pylori, Clostridium botulinum, tasmaniensis, Wolbachia endosymbiont of Culex quinquefasciatus, Methylacidiphilum infernorum, Chlorobium limicola, Candidatus Amoebophilus asiaticus, Actinobacillus pleuropneumoniae, Cellvibrio japonicus, Rhodopseudomonas palustris, Chlorobaculum parvum, Lactobacillus casei, Phenylobacterium zucineum, Alteromonas mediterranea, Prosthecochloris aestuarii, Pelodictyon phaeoclathratiforme, Streptococcus equi, Vibrio fischeri, Dictyoglomus thermophilum, Thermodesulfovibrio yellowstonii, Aliivibrio salmonicida, Oligotropha carboxidovorans, Escherichia fergusonii, Halothermothrix orenii, Buchnera aphidicola, Listeria monocytogenes, Dictyoglomus turgidum, Methylocella silvestris, Haemophilus parasuis, Desulfatibacillum aliphaticivorans, Desulfitobacterium hafniense; source RHEA
formate => N-Formyl-L-methionine; enzyme: Peptide deformylase; found in 1 microbe, among them Escherichia coli; source RHEA